MNXR113917: octanoyl-CoA:2-aminobenzoylacetate octanoyltransferase

Reaction: L-cysteinyl group + octanoyl-CoA = CoA + S-Octanoyl-L-cysteinyl-protein
Not balanced or not checked.
Compounds:
- L-cysteinyl group (MNXM105991; chebi:32447), C3H6NOS*, charge 0, SMILES [*]C(=O)[C@@H](N)CS
- octanoyl-CoA (MNXM1093479; chebi:57386), C29H46N7O17P3S, charge -4, SMILES CCCCCCCC(=O)SCCNC(=O)CCNC(=O)[C@H](O)C(C)(C)COP(=O)([O-])OP(=O)([O-])OC[C@H]1O[C@@H](N2C=NC3=C2N=CN=C3N)[C@H](O)[C@@H]1OP(=O)([O-])[O-]
- CoA (MNXM727276; chebi:57287), C21H32N7O16P3S, charge -4, SMILES CC(C)(COP(=O)([O-])OP(=O)([O-])OC[C@H]1O[C@@H](N2C=NC3=C2N=CN=C3N)[C@H](O)[C@@H]1OP(=O)([O-])[O-])[C@@H](O)C(=O)NCCC(=O)NCCS
- S-Octanoyl-L-cysteinyl-protein (MNXM743673; keggC:C21489), C11H20NO2S*, charge 0, SMILES [*]C(=O)[C@@H](N)CSC(=O)CCCCCCC
EC numbers: 2.3.1.230 (2-heptyl-4(1H)-quinolone synthase)

The same reaction in each source database:
- KEGG R10590 (octanoyl-CoA:2-aminobenzoylacetate octanoyltransferase): Octanoyl-CoA + L-Cysteinyl-protein <=> S-Octanoyl-L-cysteinyl-protein + CoA
